myristoyl-D-asparaginyl-butan-2-aminyl-malonyl-1-aminocyclopropane-1-carboxyl-acetyl-aminomethyl-4,5-dihydro-1,3-thiazole-4-carboxyl-[ClbJ non-ribosomal peptide synthase] (cpd48642) in ModelSEED biochemistry

formula C50H82N9O16PR2S2, charge 0; SMILES *[NH2+][C@@H](COP(=O)([O-])OCC(C)(C)[C@@H](O)C(=O)NCCC(=O)NCCSC(=O)C1CSC(CNC(=O)CC(=O)C2(NC(=O)CC(=O)CC[C@H](C)NC(=O)[C@@H](CC(N)=O)NC(=O)CCCCCCCCCCCCC)CC2)=N1)C(*)=O

MetaCyc C14-N-but-mal-Cyclo-Ac-G-C-ClbJ-NRPS

Formed in:
- myristoyl-D-asparaginyl-butan-2-aminyl-malonyl-1-aminocyclopropane-1-carboxyl-acetyl-glycyl-[ClbJ non-ribosomal peptide synthase] + L-cysteinyl-[ClbJ non-ribosomal peptide synthase] <=> H2O + H+ + myristoyl-D-asparaginyl-butan-2-aminyl-malonyl-1-aminocyclopropane-1-carboxyl-acetyl-aminomethyl-4,5-dihydro-1,3-thiazole-4-carboxyl-[ClbJ non-ribosomal peptide synthase] + a holo [ClbJ non-ribosomal peptide synthase] (rxn58036)
Consumed in:
- NADP + aminomalonyl-[ClbK polyketide synthase] + myristoyl-D-asparaginyl-butan-2-aminyl-malonyl-1-aminocyclopropane-1-carboxyl-acetyl-aminomethyl-4,5-dihydro-1,3-thiazole-4-carboxyl-[ClbJ non-ribosomal peptide synthase] <=> NADPH + CO2 + H+ + myristoyl-D-asparaginyl-butan-2-aminyl-malonyl-1-aminocyclopropane-1-carboxyl-acetyl-aminomethyl-1,3-thiazole-4-carboxy-glycyl-[ClbK polyketide synthase] + a holo [ClbJ non-ribosomal peptide synthase] (rxn57641)